Papaverine
Xenopus laevis, Comparative Toxicogenomics Database, MeSH D010208

Papaverine results in decreased activity of protein:
- KCNH2 (PMID 17376289)
